Equation: 7-methylxanthine + NADPH + O2 + H(+) = xanthine + formaldehyde + NADP(+) + H2O
Left side:
- 7-methylxanthine: CHEBI:48991; formula C6H6N4O2, charge 0; SMILES Cn1cnc2[nH]c(=O)[nH]c(=O)c21
- NADPH [NADPH(4−)]: CHEBI:57783; formula C21H26N7O17P3, charge -4; SMILES NC(=O)C1=CN([C@@H]2O[C@H](COP(=O)([O-])OP(=O)([O-])OC[C@H]3O[C@@H](n4cnc5c(N)ncnc54)[C@H](OP(=O)([O-])[O-])[C@@H]3O)[C@@H](O)[C@H]2O)C=CC1
- O2 [dioxygen]: CHEBI:15379; formula O2, charge 0; SMILES O=O
- H(+) [hydron]: CHEBI:15378; formula H, charge 1; SMILES [H+]
Right side:
- xanthine [9H-xanthine]: CHEBI:17712; formula C5H4N4O2, charge 0; SMILES O=c1[nH]c(=O)c2nc[nH]c2[nH]1
- formaldehyde: CHEBI:16842; formula CH2O, charge 0; SMILES C=O
- NADP(+) [NADP(3−)]: CHEBI:58349; formula C21H25N7O17P3, charge -3; SMILES NC(=O)c1ccc[n+]([C@@H]2O[C@H](COP(=O)([O-])OP(=O)([O-])OC[C@H]3O[C@@H](n4cnc5c(N)ncnc54)[C@H](OP(=O)([O-])[O-])[C@@H]3O)[C@@H](O)[C@H]2O)c1
- H2O [water]: CHEBI:15377; formula H2O, charge 0; SMILES O
Reaction SMILES (left to right): CN1C=NC2=C1C(=O)NC(=O)N2.NC(=O)C1=CN([C@@H]2O[C@H](COP(=O)([O-])OP(=O)([O-])OC[C@H]3O[C@@H](N4C=NC5=C4N=CN=C5N)[C@H](OP(=O)([O-])[O-])[C@@H]3O)[C@@H](O)[C@H]2O)C=CC1.O=O.[H+]>>O=C1NC(=O)C2=C(NC=N2)N1.[H]C([H])=O.NC(=O)C1=CC=C[N+]([C@@H]2O[C@H](COP(=O)([O-])OP(=O)([O-])OC[C@H]3O[C@@H](N4C=NC5=C4N=CN=C5N)[C@H](OP(=O)([O-])[O-])[C@@H]3O)[C@@H](O)[C@H]2O)=C1.[H]O[H]
Status: approved, chemically balanced.

Enzymes curated in Swiss-Prot (1 proteins, 1 organisms):
- Pseudomonas sp. (strain TJI-51): G1E_06898 (F0E1K6; experimental; PMID:22328667)

Literature: PMID:22328667, PMID:20966097

Enzyme classification: EC 1.14.13.128, 7-methylxanthine demethylase
Cross-references: MetaCyc RXN-11518; KEGG R07966
Rhea entry RHEA:30307.
